One subsystem of iRhto1108C (BioModels MODEL2408140001), a genome-scale metabolic model of an unnamed organism: 11 reactions and 10 genes.
The model assigns no subsystems; reactions are grouped by the KEGG pathway of their KEGG reaction, so a group may be only a fragment of its pathway.

- ergosta-5,7,22,24(28)-tetraen-3beta-ol + H+ + NADPH => ergosterol + NADP(+) in the endoplasmic reticulum. C-s24 sterol reductase (EC 1.3.1.71), encoded by ERG4. KEGG R05641.
- (S)-2,3-epoxysqualene => lanosterol in the cytoplasm. lanosterol synthase (EC 5.4.99.7), encoded by ERG7. KEGG R03199.
- 2 H+ + lanosterol + 3 NADPH + 3 oxygen => 4,4-dimethyl-5alpha-cholesta-8,14,24-trien-3beta-ol + formate + 4 H2O + 3 NADP(+) in the cytoplasm. cytochrome P450 lanosterol 14-alpha-demethylase (NADP) (EC 1.6.2.4), encoded by ERG11 and NCP1. KEGG R05640.
- 4,4-dimethyl-5alpha-cholesta-8,14,24-trien-3beta-ol + H+ + NADPH => 14-demethyllanosterol + NADP(+) in the cytoplasm. C-14 sterol reductase (EC 1.3.1.70), encoded by ERG24. KEGG R05639.
- 14-demethyllanosterol + 2 H+ + 3 NADPH + 3 oxygen => 4beta-methylzymosterol-4alpha-carboxylic acid + 4 H2O + 3 NADP(+) in the cytoplasm. C-4 sterol methyl oxidase (4,4-dimethylzymosterol) (EC 1.14.13.72), encoded by ERG25. KEGG R07509.
- S-adenosyl-L-methionine + zymosterol => S-adenosyl-L-homocysteine + fecosterol + H+ in the cytoplasm. S-adenosyl-methionine delta-24-sterol-c-methyltransferase (EC 2.1.1.41), encoded by ERG6. KEGG R04427.
- fecosterol => episterol in the cytoplasm. C-8 sterol isomerase (EC 5.-.-.-), encoded by ERG2. KEGG R07497.
- H+ + NADH + oxygen + squalene => (S)-2,3-epoxysqualene + H2O + NAD in the endoplasmic reticulum. squalene epoxidase (NAD) (EC 1.14.14.17), encoded by ERG1. KEGG R02874.
- H+ + NADPH + oxygen + squalene => (S)-2,3-epoxysqualene + H2O + NADP(+) in the endoplasmic reticulum. squalene epoxidase (NADP) (EC 1.14.14.17), encoded by ERG1. KEGG R02874.
- zymosterol <=> 5alpha-cholesta-7,24-dien-3beta-ol in the cytoplasm. cholestenol delta-isomerase (EC 5.3.3.5), encoded by rt5191. KEGG R04804.
- 3-dehydro-4-methylzymosterol + H+ + NADPH => 4alpha-methylzymosterol + NADP(+) in the cytoplasm. C-3 sterol keto reductase (4-methylzymosterol) (EC 1.1.1.270), encoded by unknown gene. KEGG R07495.

Genes: ERG24, ERG25, ERG2, ERG4, ERG11, NCP1, ERG7, ERG6, ERG1, rt5191

Subsystem: Steroid biosynthesis